Reaction: Fimasartan S-oxide + NADP(+) + H2O = fimasartan + O2 + NADPH
Not balanced or not checked.

The same reaction in each source database:
- SABIO-RK: NADPH + O2 + Fimasartan = H2O + NADP+ + Fimasartan S-oxide

Names: unspecific monooxygenase
EC numbers: 1.14.14.1 (unspecific monooxygenase)
Source identifiers: SABIO-RK 15522
MetaNetX MNXR194956
